cytokinins 9-N-glucoside biosynthesis

Organism: Arabidopsis thaliana
Source: AraCyc 15.0

Reactions in order:
1. UDP-α-D-glucose + cis-zeatin => H+ + cis-zeatin-9-N-glucoside + UDP (EC 2.4.1; RXN-4734)
   enzyme: cis-zeatin UDP glycosyltransferase, encoded by AT3G11340.1, AT5G05880.1, AT5G05890.1, AT3G55710.1, AT5G05900.1; evidence: computational
   enzyme: UDP-glycosyltransferase, encoded by AT3G55700.1; evidence: computational
   enzyme: UDP glycosyltransferase, encoded by UGT76C1 (AT5G05870.1), UGT76C2 (AT5G05860.1); evidence: experimental, PMID 15342621
2. UDP-α-D-glucose + kinetin => H+ + kinetin-9-N-glucoside + UDP (EC 2.4.1; RXN-4732)
   enzyme: UDP glycosyltransferase, encoded by UGT76C2 (AT5G05860.1); Km kinetin 0.07 µM; evidence: experimental, PMID 15342621
   enzyme: UDP-glycosyltransferase, encoded by AT3G55700.1; evidence: computational
   enzyme: kinetin UDP glycosyltransferase, encoded by AT3G55710.1, AT5G05880.1, AT5G05900.1, AT5G05890.1, AT3G11340.1; evidence: computational
   enzyme: UDP glycosyltransferase, encoded by UGT76C1 (AT5G05870.1); Km kinetin 0.21 µM; evidence: experimental, PMID 15342621
3. UDP-α-D-glucose + benzyladenine => H+ + benzyladenine-9-N-glucoside + UDP (EC 2.4.1; RXN-4730)
   enzyme: benzyladenine UDP glycosyltransferase, encoded by AT5G05880.1, AT5G05900.1, AT3G55710.1, AT5G05890.1, AT3G11340.1; evidence: computational
   enzyme: UDP-glycosyltransferase, encoded by AT3G55700.1; evidence: computational
   enzyme: UDP glycosyltransferase, encoded by UGT76C2 (AT5G05860.1); Km benzyladenine 0.04 µM; evidence: experimental, PMID 15342621
   enzyme: UDP glycosyltransferase, encoded by UGT76C1 (AT5G05870.1); Km benzyladenine 0.09 µM; evidence: experimental, PMID 15342621
4. UDP-α-D-glucose + N6-dimethylallyladenine => H+ + isopentenyladenine-9-N-glucoside + UDP (EC 2.4.1; RXN-4728)
   enzyme: isopentenyladenine UDP glycosyltransferase, encoded by AT3G55710.1, AT5G05900.1, AT5G05880.1, AT5G05890.1, AT3G11340.1; evidence: computational
   enzyme: UDP glycosyltransferase, encoded by UGT76C1 (AT5G05870.1); Km N6-dimethylallyladenine 0.13 µM; evidence: experimental, PMID 15342621
   enzyme: UDP glycosyltransferase, encoded by UGT76C2 (AT5G05860.1); Km N6-dimethylallyladenine 0.07 µM; evidence: experimental, PMID 15342621
   enzyme: UDP-glycosyltransferase, encoded by AT3G55700.1; evidence: computational
5. UDP-α-D-glucose + dihydrozeatin => H+ + dihydrozeatin-9-N-glucoside + UDP (EC 2.4.1; RXN-4725)
   enzyme: dihydrozeatin UDP glycosyltransferase, encoded by AT3G11340.1, AT5G05900.1, AT5G05890.1, AT5G05880.1, AT3G55710.1; evidence: computational
   enzyme: UDP glycosyltransferase, encoded by UGT76C1 (AT5G05870.1); evidence: experimental, PMID 15342621
   enzyme: UDP-glycosyltransferase, encoded by AT3G55700.1; evidence: computational
   enzyme: UDP glycosyltransferase, encoded by UGT76C2 (AT5G05860.1); Km dihydrozeatin 0.16 µM; evidence: experimental, PMID 15342621
6. UDP-α-D-glucose + trans-zeatin => H+ + trans-zeatin-9-N-glucoside + UDP (EC 2.4.1; RXN-4722)
   enzyme: UDP glycosyltransferase, encoded by UGT76C1 (AT5G05870.1); Km trans-zeatin 0.24 µM; evidence: experimental, PMID 15342621
   enzyme: trans-zeatin UDP glycosyltransferase, encoded by AT5G05880.1, AT5G05890.1, AT5G05900.1, AT3G55710.1, AT3G11340.1; evidence: computational
   enzyme: UDP-glycosyltransferase, encoded by AT3G55700.1; evidence: computational
   enzyme: UDP glycosyltransferase, encoded by UGT76C2 (AT5G05860.1); Km trans-zeatin 0.22 µM; evidence: experimental, PMID 15342621

Genes (8): UGT76B1, AT5G05880, AT5G05890, AT3G55700, AT3G55710, UGT76C1, UGT76C2, AT5G05900

Identifier: PWY-2901
Pathway class: Cytokinin Biosynthesis; Metabolic Clusters
Evidence: experimental
References: PMID 15342621

Summary:
Several types of cytokinins conjugation exist which render cytokinins inactive. When plants are subjected to high levels of cytokinin application, high levels of N-glucosides are detected. In contrast to the O-glucosides, the 7-N- and 9-N-glucosides are resistant to glucosidases, and this feature, together with their accimilation in the plant, has led to the suggestion that N-glucosylation is involved in detoxification [PMID 15342621].
